Pathway figure: 1-L Transcription in Alzheimer’s Disease
Paper: 1-L Transcription in Alzheimer’s Disease. Jozef Nahalka. Curr Issues Mol Biol. 2022 Aug;44(8):3533-3551. PMC9406503, F1

Caption: Graphic representation of cells in the brain. Nerve mRNAs and RBPs are transferred from the nucleus via the axon (exosomal pathway, anterograde), and glial mRNAs and RBPs are transferred from the extracellular space to the nucleus (endosomal pathway, retrograde). Dysregulation of APP/Aβ, TAU, and APOE functions are the basic three characteristics of AD. Due to the dysregulation of these three genes/proteins, disruption of axonal transport can be observed in AD.
